XLR-11
Mus musculus, Comparative Toxicogenomics Database, MeSH C585106

Effects on cell and tissue processes:
- AM 251 inhibits the reaction [XLR-11 results in decreased behavioral response to pain], in Body Regions (PMID 31877572)
- CNR1 protein affects the reaction [XLR-11 results in decreased behavioral response to pain], in Body Regions (PMID 31877572)
- XLR-11 results in decreased behavioral response to pain, in Body Regions (PMID 31877572)
- [Cannabinoid Receptor Antagonists results in decreased activity of CNR1 protein] inhibits the reaction [XLR-11 results in decreased evoked excitatory postsynaptic potential], in CA1 Region, Hippocampal (PMID 26732435)
- XLR-11 results in decreased evoked excitatory postsynaptic potential, in CA1 Region, Hippocampal (PMID 26732435)
- AM 251 inhibits the reaction [XLR-11 results in increased heat dissipation], in Body Regions (PMID 31877572)
- CNR1 protein affects the reaction [XLR-11 results in increased heat dissipation], in Body Regions (PMID 31877572)
- XLR-11 results in increased heat dissipation, in Body Regions (PMID 31877572)
- AM 251 inhibits the reaction [XLR-11 results in decreased locomotory behavior] (PMID 31877572)
- CNR1 protein affects the reaction [XLR-11 results in decreased locomotory behavior] (PMID 31877572)
- XLR-11 metabolite results in decreased locomotory behavior (PMID 28087785)
- XLR-11 results in decreased locomotory behavior (PMID 28087785, 31877572)
- [Cannabinoid Receptor Antagonists results in decreased activity of CNR1 protein] inhibits the reaction [XLR-11 results in increased negative regulation of glutamate secretion, neurotransmission], in CA1 Region, Hippocampal (PMID 26732435)
- XLR-11 results in increased negative regulation of glutamate secretion, neurotransmission, in CA1 Region, Hippocampal (PMID 26732435)
- XLR-11 results in increased negative regulation of long-term synaptic potentiation, in Hippocampus (PMID 26732435)
- XLR-11 metabolite results in decreased response to heat, in Tail (PMID 28087785)
- XLR-11 results in decreased response to heat, in Tail (PMID 28087785)
- XLR-11 metabolite affects sensory perception of chemical stimulus, in Sense Organs (PMID 28087785)
- XLR-11 metabolite results in decreased temperature homeostasis, in Rectum (PMID 28087785)
- XLR-11 results in decreased temperature homeostasis, in Rectum (PMID 28087785)
